MNXR108617: NADH:N-hydroxy-2-acetamidofluorene N-oxidoreductase

Reaction: NADH (MNXM10) + N-hydroxy-2-acetamidofluorene (MNXM1437) + H(+) (MNXM1) = 2-acetamidofluorene (MNXM2317) + NAD(+) (MNXM8) + H2O (WATER)
Mass and charge balanced.
EC numbers: 1.7.1.12 (N-hydroxy-2-acetamidofluorene reductase)

The same reaction in each source database:
- KEGG R04046 (NADH:N-hydroxy-2-acetamidofluorene N-oxidoreductase): 2-Acetamidofluorene + NAD+ + H2O <=> N-Hydroxy-2-acetamidofluorene + NADH + H+
- Rhea 13109: 2-acetamidofluorene + NAD(+) + H2O = N-hydroxy-2-acetamidofluorene + NADH + H(+)
- ModelSEED rxn02839 (NADH:N-hydroxy-2-acetamidofluorene N-oxidoreductase; 2-acetamidofluorene:NAD(P)+ oxidoreductase; N-hydroxy-2-acetamidofluorene reductase; N-hydroxy-2-acetylaminofluorene reductase; NAD(P)H2:N-hydroxy-2-acetamidofluorene N-oxidoreductase; R04046): H2O + NAD + 2-Acetamidofluorene = NADH + H+ + N-Hydroxy-2-acetamidofluorene
